# HmgQ regulon

Organism: Shewanella halifaxensis HAW-EB4
Source: RegPrecise 3
Regulator type: Transcription factor
Regulation mode: activator (repressor)
Size: 3 genes in 2 operons
Method: comparative genomics reconstruction; positions are relative to the first gene's start codon

Regulated operons:
- hmgA-hpd. Sites: ATCTAAAAATTCGAT at -124 (score 5.4); ATCAATTAAATAGAT at -42 (score 5.1). Genes: hmgA (Shal_2409): Homogentisate 1,2-dioxygenase (EC 1.13.11.5); hpd (Shal_2410): 4-hydroxyphenylpyruvate dioxygenase (EC 1.13.11.27).
- hmgQ. Site: ATCGAATTTTTAGAT at -46 (score 5.4). Genes: hmgQ (Shal_2408): Tyrosine degradation transcriptional regulator, LysR family.

Biological process: Tyrosine degradation
Effector: 4-hydroxyphenylpyruvate
Regulator family: LysR
Regulator locus tag: Shal_2408
Regulog: HmgQ - Shewanellaceae
